# TGF-beta-1-TGFR complex
Organism: Homo sapiens
Complex Portal accession: CPX-529
Also called: TGF-beta-1 signaling complex
Assembly: Heterohexamer

Cytokine-receptor complex that plays an important role in embryogenesis, tissue development, cell proliferation, differentiation and maturation, immune regulation and carcinogenesis. Binding of TGFB1 (CPX-602) to its receptor subunits results in the phosphorylation of TGFBR1 on Thr185 & Thr186 by the constitutively active TGFBR2. Activated TGFBR1 phosphorylates SMAD2 (Q15796) which dissociates from the receptor and activates the canonical SMAD-dependent TGF-beta signaling cascade.

Properties: Complex assembly is sequential and cooperative, starting with TGFB1:TGFR2 followed by addition of TGFR1. TGFR2 binds with high affinity and is responsible for cooperative recruitment and transphosphorylation of its low-affinity TGFR1 partner. Buried surface TGFB1:TGFR-1 = 1518 A2, TGFB1:TGFR2 = 940 A2, TGFR1:TGFR2 = 740 A2.

Gene Ontology: plasma membrane (GO:0005886); protein serine/threonine kinase activity (GO:0004674); ATP binding (GO:0005524); transforming growth factor beta receptor signaling pathway (GO:0007179); transforming growth factor beta1-type II receptor-type I receptor complex (GO:0070021); SMAD binding (GO:0046332); transforming growth factor beta receptor activity, type I (GO:0005025)

Components:
1. TGFB1 processed chain (Transforming growth factor beta-1 proprotein, UniProt P01137-PRO_0000033763), 2 copies
2. TGFBR1 (TGF-beta receptor type-1, UniProt P36897), 2 copies
3. TGFBR2 (TGF-beta receptor type-2, UniProt P37173), 2 copies

Disease: Cancer [MONDO:0004992]: a malignant neoplasm in which new abnormal tissue grow by excessive cellular division and proliferation more rapidly than normal and continues to grow after the stimuli that initiated the new growth cease. TGFbeta acts as tumor suppressor in normal epithelium inhibiting cell proliferation and induces apoptosis. In later stages of tumor progression TGF-beta signaling has pro-oncogenic function.; Camurati-Englemann disease (CED) [MONDO:0007542]: is a rare, clinically variable bone dysplasia syndrome characterized by hyperostosis of the long bones, skull, spine and pelvis, associated with severe pain in the extremities, a wide-based waddling gait, joint contractures, muscle weakness and easy fatigability. In more than 90% of patients, mutations in the transforming growth factor TGFB1 gene (19q13.1) are detected.
EC: 2.7.11.30
Rhea reactions: RHEA:44880, RHEA:18673
Reactome: R-HSA-2167873, R-HSA-170840, R-HSA-170841
PDB structures: 1kla, 1klc, 1kld, 4kv5
Evidence: physical interaction evidence used in manual assertion (ECO:0000353); wwpdb:3kfd
References: PMID 8679613, PMID 20207738, PMID 22943793, PMID 25209176, PMID 12065756, PMID 9311995, PMID 1333888, PMID 9389648